MNXR189222: UDP-N-acetylmuramoyl-L-alanyl-D-glutamate:D-lysine alpha-ligase (ADP-forming)

Reaction: UDP-N-acetylmuramoyl-L-alanyl-D-glutamyl-D-lysine + H(+) + ADP + phosphate = D-lysine + ATP + UDP-N-acetyl-alpha-D-muramoyl-L-alanyl-D-glutamate
Mass and charge balanced.
Compounds:
- UDP-N-acetylmuramoyl-L-alanyl-D-glutamyl-D-lysine (MNXM1103783; seedM:cpd20967), C34H52N7O24P2, charge -3, SMILES CC(=O)N[C@H]1[C@@H](OP(=O)([O-])OP(=O)([O-])OC[C@H]2O[C@@H](N3C=CC(=O)NC3=O)[C@H](O)[C@@H]2O)O[C@H](CO)[C@@H](O)[C@@H]1O[C@H](C)C(=O)N[C@@H](C)C(=O)N[C@H](CCC(=O)N[C@H](CCCC[NH3+])C(=O)[O-])C(=O)[O-]
- H(+) (MNXM1; mnx:PROTON), H, charge 1, SMILES [H+]
- ADP (MNXM40333; chebi:456216), C10H12N5O10P2, charge -3, SMILES NC1=NC=NC2=C1N=CN2[C@@H]1O[C@H](COP(=O)([O-])OP(=O)([O-])[O-])[C@@H](O)[C@H]1O
- phosphate (MNXM9; chebi:43474), HO4P, charge -2, SMILES [H]OP(=O)([O-])[O-]
- D-lysine (MNXM1364269; chebi:32557), C6H15N2O2, charge 1, SMILES [NH3+]CCCC[C@@H]([NH3+])C(=O)[O-]
- ATP (MNXM3; chebi:30616), C10H12N5O13P3, charge -4, SMILES NC1=NC=NC2=C1N=CN2[C@@H]1O[C@H](COP(=O)([O-])OP(=O)([O-])OP(=O)([O-])[O-])[C@@H](O)[C@H]1O
- UDP-N-acetyl-alpha-D-muramoyl-L-alanyl-D-glutamate (MNXM741611; chebi:83900), C28H39N5O23P2, charge -4, SMILES CC(=O)N[C@H]1[C@@H](OP(=O)([O-])OP(=O)([O-])OC[C@H]2O[C@@H](N3C=CC(=O)NC3=O)[C@H](O)[C@@H]2O)O[C@H](CO)[C@@H](O)[C@@H]1O[C@H](C)C(=O)N[C@@H](C)C(=O)N[C@H](CCC(=O)[O-])C(=O)[O-]
EC numbers: 6.3.2.37 (UDP-N-acetylmuramoyl-L-alanyl-D-glutamate--D-lysine ligase)

The same reaction in each source database:
- ModelSEED rxn16438 (UDP-N-acetylmuramoyl-L-alanyl-D-glutamate:D-lysine alpha-ligase (ADP-forming); R09596): ATP + UDP-N-acetylmuramoyl-L-alanyl-D-glutamate + D-Lysine = ADP + Phosphate + H+ + UDP-N-acetylmuramoyl-L-alanyl-D-glutamyl-D-lysine
